(R)-pantothenate biosynthesis in Campylobacter jejuni subsp. jejuni serotype O:2 (strain ATCC 700819 / NCTC 11168)

Class: Cofactor biosynthesis

Sub-pathway: (R)-pantoate from 3-methyl-2-oxobutanoate
Step 1 of 2: 3-methyl-2-oxobutanoate hydroxymethyltransferase, gene panB (Cj0298c), UniProt Q9PIK1, EC 2.1.2.11
  (6R)-5,10-methylene-5,6,7,8-tetrahydrofolate + 3-methyl-2-oxobutanoate + H2O = 2-dehydropantoate + (6S)-5,6,7,8-tetrahydrofolate [RHEA:11824]
  Cofactors: Mg(2+)
  Location: Cytoplasm
  Evidence for the pathway: by sequence model

Sub-pathway: beta-alanine from L-aspartate
Step 1 of 1: Aspartate 1-decarboxylase, gene panD (Cj0296c), UniProt Q9PIK3, EC 4.1.1.11
  L-aspartate + H(+) = beta-alanine + CO2 [RHEA:19497]
  Cofactors: pyruvate
  Location: Cytoplasm
  Evidence for the pathway: by sequence model

Sub-pathway: (R)-pantothenate from (R)-pantoate and beta-alanine
Step 1 of 1: Pantothenate synthetase, gene panC (Cj0297c), UniProt Q9PIK2, EC 6.3.2.1
  (R)-pantoate + beta-alanine + ATP = (R)-pantothenate + AMP + diphosphate + H(+) [RHEA:10912]
  Location: Cytoplasm
  Evidence for the pathway: by sequence model
